# dTMP
KEGG compound C00364
Also called: Thymidine 5'-phosphate; Deoxythymidine 5'-phosphate; Thymidylic acid; 5'-Thymidylic acid; Thymidine monophosphate; Deoxythymidylic acid; Thymidylate

Properties
Formula: C10H15N2O8P
Exact mass: 322.0566
Mol weight: 322.21

Reactions
ATP + Thymidine <=> ADP + dTMP (R01567, EC 2.7.1.145, 2.7.1.21)
ADP + Thymidine <=> AMP + dTMP (R01568, EC 2.7.1.118)
dTMP + H2O <=> Thymidine + Orthophosphate (R01569, EC 3.1.3.35, 3.1.3.5)
AMP + Thymidine <=> Adenosine + dTMP (R01571, EC 2.7.1.114)
dTDP + H2O <=> dTMP + Orthophosphate (R02092, EC 3.6.1.5)
ATP + dTMP <=> ADP + dTDP (R02094, EC 2.7.4.12, 2.7.4.9)
dUMP + 5,10-Methylenetetrahydrofolate <=> Dihydrofolate + dTMP (R02101, EC 2.1.1.45)
5,10-Methylenetetrahydrofolate + dUMP + NADPH + H+ <=> Tetrahydrofolate + dTMP + NADP+ (R06613, EC 2.1.1.148)
dTTP + H2O <=> dTMP + Diphosphate (R11323, EC 3.6.1.9, 3.6.1.-)
dTMP + H2O <=> Thymine + 2-Deoxy-D-ribose 1-phosphate (R12956, EC 3.2.2.10)

Pathways
Pyrimidine metabolism (map00240)
One carbon pool by folate (map00670)
Metabolic pathways (map01100)
Nucleotide metabolism (map01232)
Antifolate resistance (map01523)
Folate transport and metabolism (map04981)

Modules
Pyrimidine deoxyribonucleotide biosynthesis, UDP => dTTP (M00938)

Classification
Compounds with biological roles > Nucleic acids > Nucleotides > Deoxyribonucleotides

Cross-references
CAS: 365-07-1
PubChem: 3655
KNApSAcK: C00019637
PDB-CCD: DT[PDBj] TMP[PDBj]
NIKKAJI: J150.344H
